Organism: Homo sapiens
Source: DisGeNet, disease

Members (3):
SLC26A9, SLC6A14, SLC9A3

Category: CYSTIC FIBROSIS MODIFIER 1